PKH1 (SGD:S000002898)
GO-CAM causal activity model. Organism: Saccharomyces cerevisiae S288C.

Annotated activities:
- PKH1 acts in positive regulation of cytoplasmic mRNA processing body assembly [genetic interaction: PMID 21163942]
- PKH1 acts in cell integrity MAPK cascade [mutant phenotype: PMID 10567559]
- PKH1 acts in regulation of nuclear-transcribed mRNA poly(A) tail shortening [genetic interaction: PMID 21163942]
- PKH1 acts in late endosome to vacuole transport via multivesicular body sorting pathway [genetic interaction: PMID 22918958]
- PKH1 acts in endocytosis [mutant phenotype: PMID 11807089]
- PKH1 has protein serine/threonine kinase activity [direct assay: PMID 22918958]
- PKH1 has protein serine/threonine kinase activity; input YPK1 [direct assay: PMID 10074427]
Other statements:
- PKH1 (located in cell cortex) [direct assay: PMID 12221112]
- PKH1 (located in cytosol) [direct assay: PMID 12221112]